Pathway figure: Liver disease in erythropoietic protoporphyria: insights and implications for management
Paper: Liver disease in erythropoietic protoporphyria: insights and implications for management. A V Anstey, et al. Postgrad Med J. 2007 Dec;83(986):739-748. PMC2750922, Figure 1

Caption: The haem biosynthetic pathway showing the enzyme deficiency associated with porphyria cutanea tarda (PCT) and erythropoietic protoporphyria (EPP). The final step in this pathway involves the incorporation of iron into the middle of the ring structure of protoporphyrin IX to form haem.
